A drug

Properties
Formula: C6414H9890N1698O1998S44
Exact mass: 144077.2198
Mol weight: 144166.27
Type: Peptide Monoclonal antibody
Sequence: (Heavy chain) EVQLVQSGAE VKKPGATVKI SCKVSGYTFT DYYIHWVQQA PGKGLEWMGR VNPDHGDSYY NQKFKDKATI TADKSTDTAY MELSSLRSED TAVYFCARNY LFDHWGQGTL VTVSSASTKG PSVFPLAPSS KSTSGGTAAL GCLVKDYFPE PVTVSWNSGA LTSGVHTFPA VLQSSGLYSL SSVVTVPSSS LGTQTYICNV NHKPSNTKVD KKVEPKSCDK THTCPPCPAP ELLGGPSVFL FPPKPKDTLM ISRTPEVTCV VVDVSHEDPE VKFNWYVDGV EVHNAKTKPR EEQYNSTYRV VSVLTVLHQD WLNGKEYKCK VSNKALPAPI EKTISKAKGQ PREPQVYTLP PSREEMTKNQ VSLTCLVKGF YPSDIAVEWE SNGQPENNYK TTPPVLDSDG SFFLYSKLTV DKSRWQQGNV FSCSVMHEAL HNHYTQKSLS LSPGK (Light chain) DIQMTQSPSS VSASVGDRVT ITCKASQDVG TAVAWYQQKP GKAPKLLIYW ASIRHTGVPS RFSGSGSGTD FTLTISSLQP EDFATYYCHQ FATYTFGGGT KVEIKRTVAA PSVFIFPPSD EQLKSGTASV VCLLNNFYPR EAKVQWKVDN ALQSGNSQES VTEQDSKDST YSLSSTLTLS KADYEKHKVY ACEVTHQGLS SPVTKSFNRG EC (Disulfide bridge: H22-H96, H142-H198, H218-L212, H224-H'224, H227-H'227, H259-H319, H365-H423, H'22-H'96, H'142-H'198, H'218-L'212, H'259-H'319, H'365-H'423, L23-L88, L132-L192, L'23-L'88, L'132-L'192)

Efficacy
Antineoplastic, Anti-HER2 antibody

Targets
ERBB2 (HER2, CD340)

Pathways of the targets
Calcium signaling pathway (hsa04020)
Pathways in cancer (hsa05200)

Class
Antineoplastic
DG01918  Tyrosine kinase inhibitor
DG01917  Receptor tyrosine kinase inhibitor
DG03158  HER2 inhibitor

This drug is Disitamab (USAN/INN).
KEGG drug D12988

Classification
Drug groups > Antineoplastic > DG01918  Tyrosine kinase inhibitor > DG01917  Receptor tyrosine kinase inhibitor > DG03158  HER2 inhibitor
Target-based classification of drugs > Protein kinases > Receptor tyrosine kinases (RTK) > EGFR family > ERBB2 (HER2, CD340)

Cross-references
CAS: 2185868-98-6
PubChem: 504099504
